# Complexin/synaphin
Organism: Homo sapiens
Source: UniProt family, family

Members (4):
1. CPLX1, CPLX2, CPLX3, CPLX4